MNXR198707: riboflavin phosphotransferase

Reaction: D-glucose (MNXM1364061) + FMN (MNXM1364148) = alpha-D-glucose 1-phosphate (MNXM1364214) + riboflavin (MNXM270)
Mass and charge balanced.
Compounds:
- D-glucose (MNXM1364061; chebi:4167), C6H12O6, charge 0, SMILES OC[C@H]1OC(O)[C@H](O)[C@@H](O)[C@@H]1O
- FMN (MNXM1364148; chebi:58210), C17H18N4O9P, charge -3, SMILES CC1=C(C)C=C2C(=C1)N=C1C(=O)[N-]C(=O)N=C1N2C[C@H](O)[C@H](O)[C@H](O)COP(=O)([O-])[O-]
- alpha-D-glucose 1-phosphate (MNXM1364214; chebi:58601), C6H11O9P, charge -2, SMILES O=P([O-])([O-])O[C@H]1O[C@H](CO)[C@@H](O)[C@H](O)[C@H]1O
- riboflavin (MNXM270; chebi:57986), C17H19N4O6, charge -1, SMILES CC1=C(C)C=C2C(=C1)N=C1C(=O)[N-]C(=O)N=C1N2C[C@H](O)[C@H](O)[C@H](O)CO
EC numbers: 2.7.1.42 (riboflavin phosphotransferase)

The same reaction in each source database:
- MetaCyc RIBOFLAVIN-PHOSPHOTRANSFERASE-RXN: riboflavin + alpha-D-glucopyranose 1-phosphate = FMN + D-glucopyranose
- Rhea 20409: riboflavin + alpha-D-glucose 1-phosphate = FMN + D-glucose
